Organism: Homo sapiens

Ligands in cell-cell communication lists:
1. EFNB1 (Ephrin-B1): listed by Baccin 2019 (via LIANA), CellCall (via LIANA), CellChatDB (via LIANA), CellChatDB v2, CellPhoneDB (via LIANA), CellPhoneDB v5, CellTalkDB, Cellinker (via LIANA), ConnectomeDB2025, EMBRACE (via LIANA), HPMR (via LIANA), ICELLNET v2, LIANA consensus, LRdb, NicheNet v1, NicheNet v2, OmniPath ligrecextra, Pavlicev 2017, Ramilowski 2015, connectomeDB2020, iTALK; EPHB signalling; cell-cell contact; Signaling by Ephrin; ligand-receptor; Growth factor: Ephrins; plasma membrane ligand; inferred from the human pair; literature supported; stimulation; PMID 15114347, 24003208, 11114742, 9330863, 22568954, 23331499, 9576626
2. EFNB2 (Ephrin-B2): listed by Baccin 2019 (via LIANA), CellCall (via LIANA), CellChatDB (via LIANA), CellChatDB v2, CellPhoneDB v5, CellTalkDB, Cellinker (via LIANA), ConnectomeDB2025, EMBRACE (via LIANA), ICELLNET v2, LIANA consensus, LRdb, NicheNet v1, NicheNet v2, OmniPath ligrecextra, Pavlicev 2017, Ramilowski 2015, connectomeDB2020, iTALK; EPHB signalling; cell-cell contact; Signaling by Ephrin; ligand-receptor; Growth factor: Ephrins; plasma membrane ligand; inferred from the human pair; literature supported; stimulation; PMID 15114347, 24003208, 9330863, 22568954, 11114742, 8559144, 23331499, 9576626
3. EFNB3 (Ephrin-B3): listed by Baccin 2019 (via LIANA), CellCall (via LIANA), CellChatDB (via LIANA), CellChatDB v2, CellPhoneDB v5, CellTalkDB, Cellinker (via LIANA), ConnectomeDB2025, EMBRACE (via LIANA), ICELLNET v2, LIANA consensus, LRdb, NicheNet v1, NicheNet v2, OmniPath ligrecextra, Pavlicev 2017, Ramilowski 2015, connectomeDB2020, iTALK; EPHB signalling; cell-cell contact; Signaling by Ephrin; ligand-receptor; Growth factor: Ephrins; plasma membrane ligand; inferred from the human pair; literature supported; stimulation; PMID 15114347, 24003208, 11114742, 9330863, 9484836, 22568954, 21071413, 9267020, 18988627, 23331499
4. AFDN (Afadin): listed by CellTalkDB, Cellinker (via LIANA), LIANA consensus, OmniPath ligrecextra, connectomeDB2020; plasma membrane ligand; PMID 9707552
5. MLLT4: listed by LRdb, Ramilowski 2015, iTALK; literature supported; PMID 9707552
6. EFNA4 (Ephrin-A4): listed by ConnectomeDB2025, NicheNet v1; inferred from the human pair; predicted; PMID 22568954
7. 24-Epibrassinolide: listed by MetaLinksDB; metabolite binding; score 339
8. ADP: listed by MetaLinksDB; metabolite binding; score 969
9. Chloride ion: listed by MetaLinksDB; metabolite binding; score 817
10. EFNA1 (Ephrin-A1): listed by NicheNet v1; predicted
11. EFNA2 (Ephrin-A2): listed by NicheNet v1; predicted
12. EFNA3 (Ephrin-A3): listed by NicheNet v1; predicted
13. EFNA5 (Ephrin-A5): listed by NicheNet v1; predicted
14. Erlotinib: listed by MetaLinksDB; metabolite inhibition; score 313
15. Fumaric acid: listed by MetaLinksDB; metabolite binding; score 428
16. Gefitinib: listed by MetaLinksDB; metabolite inhibition; score 320
17. INSL6 (Insulin-like peptide INSL6): listed by Qiao 2014
18. L-2,4-diaminobutyric acid: listed by MetaLinksDB; metabolite binding; score 428
19. Sulfate: listed by MetaLinksDB; metabolite binding; score 800
20. beta-Sitostenone: listed by MetaLinksDB; metabolite binding; score 428

Receptor: EPHB3
Protein name: Ephrin type-B receptor 3